MNXR196361: UDP-N-acetyl-alpha-D-galactosamine:N-acetyl-alpha-D-galactosaminyl-diphospho-ditrans,octacis-undecaprenol alpha-1,3-N-acetyl-D-galactosyltransferase

Reaction: UDP-N-acetyl-alpha-D-galactosamine + N-acetyl-alpha-D-galactosaminyl-di-trans,octa-cis-undecaprenyl diphosphate = UDP + alpha-D-GalNAc-(1->3)-alpha-D-GalNAc-di-trans,octa-cis-undecaprenyl diphosphate + H(+)
Mass and charge balanced.
Compounds:
- UDP-N-acetyl-alpha-D-galactosamine (MNXM1100890; chebi:67138), C17H25N3O17P2, charge -2, SMILES CC(=O)N[C@H]1[C@@H](OP(=O)([O-])OP(=O)([O-])OC[C@H]2O[C@@H](N3C=CC(=O)NC3=O)[C@H](O)[C@@H]2O)O[C@H](CO)[C@H](O)[C@@H]1O
- N-acetyl-alpha-D-galactosaminyl-di-trans,octa-cis-undecaprenyl diphosphate (MNXM1368155; chebi:74214), C63H103NO12P2, charge -2, SMILES CC(=O)N[C@H]1[C@@H](OP(=O)([O-])OP(=O)([O-])OC/C=C(/C)CC/C=C(/C)CC/C=C(/C)CC/C=C(/C)CC/C=C(/C)CC/C=C(/C)CC/C=C(/C)CC/C=C(/C)CC/C=C(\C)CC/C=C(\C)CCC=C(C)C)O[C@H](CO)[C@H](O)[C@@H]1O
- UDP (MNXM1102128; chebi:58223), C9H11N2O12P2, charge -3, SMILES O=C1C=CN([C@@H]2O[C@H](COP(=O)([O-])OP(=O)([O-])[O-])[C@@H](O)[C@H]2O)C(=O)N1
- alpha-D-GalNAc-(1->3)-alpha-D-GalNAc-di-trans,octa-cis-undecaprenyl diphosphate (MNXM1368165; chebi:73987), C71H116N2O17P2, charge -2, SMILES CC(=O)N[C@H]1[C@@H](O[C@H]2[C@@H](O)[C@@H](CO)O[C@H](OP(=O)([O-])OP(=O)([O-])OC/C=C(/C)CC/C=C(/C)CC/C=C(/C)CC/C=C(/C)CC/C=C(/C)CC/C=C(/C)CC/C=C(/C)CC/C=C(/C)CC/C=C(\C)CC/C=C(\C)CCC=C(C)C)[C@@H]2NC(C)=O)O[C@H](CO)[C@H](O)[C@@H]1O
- H(+) (MNXM1; mnx:PROTON), H, charge 1, SMILES [H+]
EC numbers: 2.4.1.306 (UDP-GalNAc:alpha-D-GalNAc-diphosphoundecaprenol alpha-1,3-N-acetylgalactosaminyltransferase)

The same reaction in each source database:
- MetaCyc RXN-14560: UDP-N-acetyl-alpha-D-galactosamine + alpha-D-GalNAc-PP-Und => alpha-D-GalNAc-(1->3)-alpha-D-GalNAc-PP-Und + UDP + H+
- Rhea 36759: N-acetyl-alpha-D-galactosaminyl-di-trans,octa-cis-undecaprenyl diphosphate + UDP-N-acetyl-alpha-D-galactosamine = alpha-D-GalNAc-(1->3)-alpha-D-GalNAc-di-trans,octa-cis-undecaprenyl diphosphate + UDP + H(+)
- ModelSEED rxn40233 (UDP-N-acetyl-alpha-D-galactosamine:N-acetyl-alpha-D-galactosaminyl-diphospho-ditrans,octacis-undecaprenol alpha-1,3-N-acetyl-D-galactosyltransferase): UDP-N-acetyl-D-galactosamine + N-Acetyl-alpha-D-galactosaminyl-diphospho-ditrans,octacis-undecaprenol = UDP + alpha-D-GalNAc-(1->3)-alpha-D-GalNAc-diphospho-ditrans,octacis-undecaprenol
- ModelSEED rxn42570: N-Acetyl-alpha-D-galactosaminyl-diphospho-ditrans,octacis-undecaprenol + UDP-GalNAc = UDP + alpha-D-GalNAc-(1->3)-alpha-D-GalNAc-diphospho-ditrans,octacis-undecaprenol
